Electron transport chain
Organism: Mus musculus. WikiPathways WP295.
This pathway was inferred from Homo sapiens pathway WP111 (r95118)] with a 94.0% conversion rate.
Classified as: electron transport chain pathway

An electron transport chain(ETC) couples a chemical reaction between an electron donor (such as NADH) and an electron acceptor (such as O₂) to the transfer of H⁺ ions across a membrane, through a set of mediating biochemical reactions. These H⁺ ions are used to produce adenosine triphosphate (ATP), the main energy intermediate in living organisms, as they move back across the membrane. 
In mitochondria, it is the conversion of oxygen to water, NADH to NAD+ and succinate to fumarate that drives the transfer of H⁺ ions.
Source: Wikipedia

How the pathway is wired:
- e- leads to Ubiquinone
- Ubiquinone leads to Cytochrome C
- H⁺ leads to H⁺ (catalysed by (Cox6b1, Cox6c, mt-Co2 (COX2), Cox5a, mt-Co1 (COX1), Cox7a2l, Cox6a1, Cox7a1, Cox4i1, COX7A3, Cox7a2, Cox7b, Cox5b, mt-Co3 (COX3), Cox8a, Cox6a2, COX7C))
- H⁺ leads to H⁺ + ATP (catalysed by Stalk (Atp5o (Atp5po):Atp5j (Atp5pf) complex))
- H⁺ leads to H⁺ (catalysed by (Uqcr10, Uqcr11, Uqcrfs1, Uqcrc2, Uqcrh, Uqcrq, Uqcrb, Uqcrc1, mt-Cytb))
- H⁺ leads to H⁺
- H⁺ leads to H⁺ (catalysed by (Ndufb6, Ndufc1, Ndufa8, Ndufa3, Ndufv2, Ndufa6, Ndufb9, Ndufs6, Ndufa2, mt-Nd4l, Ndufs5, Ndufs7, Ndufs4, NDUFB1, Ndufa9, Ndufb3, Ndufb4, mt-Nd6, mt-Nd2, Ndufab1, mt-Nd5, Ndufa12, Ndufb7, Ndufa1, Ndufb5, Ndufs3, mt-Nd1, Ndufv1, Ndufs1, Ndufa7, mt-Nd4, Ndufc2, Ndufb2, Ndufs2, Ndufb10, Ndufa4 (Coxfa4), Ndufa5, Ndufv3, Ndufa10, mt-Nd3, Ndufs8, Gm20538))
- O₂ leads to H₂O (also taking part, side not shown in the drawing: Cytochrome C; catalysed by (Cox6b1, Cox6c, mt-Co2 (COX2), Cox5a, mt-Co1 (COX1), Cox7a2l, Cox6a1, Cox7a1, Cox4i1, COX7A3, Cox7a2, Cox7b, Cox5b, mt-Co3 (COX3), Cox8a, Cox6a2, COX7C))
- [TCA Cycle] leads to NADH (dashed line)
- NADH leads to NAD+ + e- (catalysed by (Ndufb6, Ndufc1, Ndufa8, Ndufa3, Ndufv2, Ndufa6, Ndufb9, Ndufs6, Ndufa2, mt-Nd4l, Ndufs5, Ndufs7, Ndufs4, NDUFB1, Ndufa9, Ndufb3, Ndufb4, mt-Nd6, mt-Nd2, Ndufab1, mt-Nd5, Ndufa12, Ndufb7, Ndufa1, Ndufb5, Ndufs3, mt-Nd1, Ndufv1, Ndufs1, Ndufa7, mt-Nd4, Ndufc2, Ndufb2, Ndufs2, Ndufb10, Ndufa4 (Coxfa4), Ndufa5, Ndufv3, Ndufa10, mt-Nd3, Ndufs8, Gm20538))
- Succinate leads to e-
- FAD + e- leads to FADH2
- FADH2 leads to FAD + e- (catalysed by (Sdhb, Sdha, Sdhd, Sdhc))

Also drawn, without a connecting line: (Slc25a14, Slc25a27, Ucp3, Ucp2, Ucp1); (Slc25a5, SLC25A6, Slc25a4); (Cox15, COX11, Sco1, Surf1, Cox17)

Members (101): Atp5f1a, Ndufb6, Atp5me, Slc25a5, Cox15, Cox6b1, Uqcr10, Cox6c, Atp5mf, Atp5po, Atp5mc2, Ndufc1, Atp5f1b, Ndufa8, Uqcr11, Ndufa3, Slc25a14, Ndufv2, Ndufa6, COX2, Ndufb9, Ndufs6, Uqcrfs1, Ndufa2, ND4L, ATP8, Ndufs5, Cox5a, Uqcrc2, Cox11, Atp5pf, Sdhb, COX1, Cox7a2l, Ndufs7, Cox6a1, Slc25a27, Ndufs4, Cox7a1, Cox4i1, Atp5mg, Ndufb1, Ucp3, Uqcrh, Ndufa9, Ndufb3, Ndufb4, Cox7a2, ND6, Dmac2l, Sdha, ND2, Ndufab1, Cox7b, Uqcrq, Slc25a4, Uqcrb, ND5, Ndufa12, Sco1, Sdhd, Atp5if1, Ndufb7, Ndufa1, Uqcrc1, Ndufb5, Cox5b, ATP6, COX3, Ndufs3, Cox8a, ND1, Ndufv1, Sdhc, Atp5mc3, Cox6a2, Surf1, Ndufs1, Ndufa7, ND4, Atp5pd, Ndufc2, Ndufb2, Ndufs2, Cox7c, Atp5f1d, Ndufb10, Cox17, Coxfa4, Ndufa5, Atp5pb, Atp5f1e, Atp5f1c, Ndufv3, Ndufa10, Ucp2, ND3, Ndufs8, Gm20538, CYTB, Ucp1

Compounds: O₂ (HMDB0001377), H⁺ (CHEBI:15378), ATP (KEGG Compound C00002), Succinate (KEGG Compound C00042), e- (KEGG Compound C05359), FADH2 (KEGG Compound C01352), FAD (KEGG Compound C00016), NAD+ (KEGG Compound C00003), H₂O (HMDB0002111), Cytochrome C (KEGG Compound C00524), NADH (KEGG Compound C00004), Ubiquinone (HMDB0002012)

Linked pathways: TCA Cycle
Diagram labels: Complex I; Complex III; Complex IV; Complex II; Complex V ATP Synthase; NADH-Ubiquinone Oxidoreductase; Ubiquinol-Cytochrome C Reductase; Succinate-Ubiquinone Oxidoreductase; Cytochrome C Oxidase; Uncoupling Protein; C subunit; Assembly; binds ATP Synthase beta